AML1 mutation
KEGG variant 861v3, Homo sapiens
Type: 
Gene: RUNX1  runt-related transcription factor 1 isoform AML1b

Variations
mutation R166Q; ClinVar: 417961; dbSNP: rs1060499616; COSM: 36055
mutation R201Q; ClinVar: 14464; dbSNP: rs74315450; COSM: 24805

Networks
Transcription (cancer) (nt06240)
Acute myeloid leukemia (nt06275)

Diseases
Acute myeloid leukemia (H00003)

References
Gaidzik VI et al. RUNX1 mutations in acute myeloid leukemia: results from a comprehensive genetic and clinical analysis from the AML study group. J Clin Oncol 29:1364-72 (2011) doi:10.1200/JCO.2010.30.7926
Papaemmanuil E et al. Genomic Classification and Prognosis in Acute Myeloid Leukemia. N Engl J Med 374:2209-2221 (2016) doi:10.1056/NEJMoa1516192
Song WJ et al. Haploinsufficiency of CBFA2 causes familial thrombocytopenia with propensity to develop acute myelogenous leukaemia. Nat Genet 23:166-75 (1999) doi:10.1038/13793
